Lsm7 (MGI:MGI:1913344)
GO-CAM causal activity model. Organism: Mus musculus.

Annotated activities:
- Lsm7 acts causally upstream of or within mRNA catabolic process [sequence orthology: GO_REF:0000008]
- Lsm7 has protein binding; input Lsm5 [physical interaction: PMID 11591653]
- Lsm7 has protein heterodimerization activity [sequence orthology: GO_REF:0000008]
Other statements:
- Lsm7 (located in cytoplasm) [sequence orthology: GO_REF:0000008]